Curated chemical-gene interactions, Comparative Toxicogenomics Database
Organism: Ovis aries

Effects on cell and tissue processes:
- the compound results in decreased carbonate dehydratase activity, in Blood (PMID 28960668)

Compound: Ivermectin (MeSH D007559)
